4,4'-piperazine-2,5-diyldimethyl-bis-phenol biosynthetic gene cluster from Aspergillus flavus NRRL3357 (MIBiG BGC0001234)

Organism: Aspergillus flavus NRRL3357 (NCBI taxon 332952)
Biosynthetic class: NRPS, Type I
Locus: NW_002477249.1, positions 1195973-1211563
Annotation: completeness unknown, quality questionable, entry retired (Low quality entry).

Compounds
4,4'-piperazine-2,5-diyldimethyl-bis-phenol

References: PMID 23281040